Relations of Homo sapiens MED6 in Comparative Toxicogenomics Database, through Pathway Commons
This database curates links between chemicals and genes. Its gene-to-gene pairs are inferred by rule, often only because both genes are linked to the same chemical, so the cited papers may not show a direct effect.

MED6 has its expression controlled by NOG [PMID 27188386].
MED6 is affected by 17beta-estradiol [PMID 21826169]; Arsenic [PMID 25304211]; CGP 52608 [PMID 28238834]; Resveratrol [PMID 23557933]; aflatoxin B1 [PMID 27153756]; beauvericin [PMID 32407736]; benzo[a]pyrene diol epoxide I [PMID 19150397]; bisphenol A [PMID 21786754, 21826169]; carbamazepine [PMID 24752500]; cobalt dichloride [PMID 19376846]; copper(II) sulfate [PMID 19549813]; crocidolite asbestos [PMID 17331233, 29279043, 29523930]; cyclosporin A [PMID 25562108]; cylindrospermopsin [PMID 24921660]; diclofenac [PMID 24752500]; dicrotophos [PMID 28302478]; dorsomorphin [PMID 27188386]; enniatin [PMID 32407736]; ethyl methanesulfonate [PMID 23649840]; leflunomide [PMID 28988120]; methyl methanesulfonate [PMID 23649840, 26011545]; paracetamol [PMID 21420995, 33387578]; phenylmercury acetate [PMID 27188386]; trichostatin A [PMID 24935251]; valproic acid [PMID 23179753, 24383497, 24935251, 27188386].
MED6 is in a complex with RORA.